Pathway figure: Dual Role of DDX3X in dsRNA-Derived Innate Immune Signaling
Paper: A Dual Role of DDX3X in dsRNA-Derived Innate Immune Signaling. Juntae Kwon, et al. Front Mol Biosci. 2022;9:912727. PMC9299366, F1

Caption: Increased endogenous dsRNA stress by targeting DDX3X in cancer. Inhibiting DDX3X leads to cytosolic accumulation of endogenous dsRNAs. Increased cellular endogenous dsRNA stress triggers cancer cell-intrinsic antiviral response via dsRNA-sensing pathway. Targeting DDX3X could enhance cancer cell-intrinsic innate immune response and boost anti-tumor immunity, suppressing tumor growth and metastasis.
